gamma-glutamylglutamate
Salmo salar, Comparative Toxicogenomics Database, MeSH C082810

Effects on cell and tissue processes:
- [Dichlorodiphenyl Dichloroethylene affects peptide metabolic process] which results in increased abundance of gamma-glutamylglutamate, in Hepatocytes, Cells, Cultured (PMID 29148584)
